IRX3 (Homo sapiens): relations recorded in Comparative Toxicogenomics Database
Gene-to-gene relations here were derived automatically, often by joining two papers through a shared chemical. They need not mean that one gene acts on the other.

IRX3 has its expression controlled by NOG [PMID 27188386].
IRX3 is affected by 17beta-estradiol [PMID 21185374]; 2,3,7,8-tetrachlorodibenzodioxine [PMID 20106945, 21632981, 26238291]; 2-palmitoylglycerol [PMID 37199045]; 5-aza-2'-deoxycytidine [PMID 23300844]; N(alpha)-methyl-L-tryptophan [PMID 31054353]; Resveratrol [PMID 23557933]; Silver [PMID 26014281]; aflatoxin B1 [PMID 28458013]; all-trans-retinoic acid [PMID 16604517, 17218384, 21934132, 31600526, 33167477]; avobenzone [PMID 31016361]; azathioprine [PMID 22623647]; benzo[a]pyrene [PMID 22228805, 26238291]; butan-1-ol [PMID 29432896]; calcitriol [PMID 16002434]; carbamazepine [PMID 25979313]; cisplatin [PMID 23300844, 27392435]; copper(II) sulfate [PMID 19549813]; cyclosporin A [PMID 20106945, 25562108]; dorsomorphin [PMID 27188386]; doxorubicin [PMID 29803840]; entinostat [PMID 26272509, 27188386]; formaldehyde [PMID 20655997]; hydralazine [PMID 17183730]; methylmercury chloride [PMID 26272509, 27188386]; panobinostat [PMID 26272509, 27188386].
IRX3 is affected by quercetin [PMID 21632981]; rotenone [PMID 29955902]; silicon dioxide [PMID 23806026]; sodium dodecyl sulfate [PMID 31734321]; temozolomide [PMID 31758290]; testosterone [PMID 33359661]; thapsigargin [PMID 29453283]; trichostatin A [PMID 24935251, 26272509, 27188386]; triclosan [PMID 30510588]; urethane [PMID 28818685]; valproic acid [PMID 17183730, 23179753, 24383497, 25979313, 26272509, 27188386 and 1 more]; zoledronic acid [PMID 24714768].